dowling-degos disease
Organism: Homo sapiens
Source: DisGeNet, disease

Members (5):
- ADAM10, KRT5, POFUT1, POGLUT1, PSENEN